Other reactions (part 8 of 36)

ModelSEED model template for mycobacteria. Each reaction is followed by the functional roles that bring it into a model.

4-Hydroxy-L-threonine <=> Glycine + Glycolaldehyde (rxn26435; gapfilling)
ATP + 4-Hydroxy-L-threonine => ADP + H+ + 4-(Phosphonooxy)-L-threonine (rxn26436; gapfilling)
S-Adenosyl-L-methionine + 2 H+ + 6-Carboxy-5,6,7,8-tetrahydropterin => NH3 + L-Methionine + 5'-Deoxyadenosine + 7-Carboxy-7-carbaguanine (rxn26438; gapfilling)
S-Adenosyl-L-methionine + TeO2 => S-Adenosyl-homocysteine + methylated tellurite (rxn26439; gapfilling)
H2O + 2 H+ + 2-oxoadenine => NH3 + XAN (rxn26446; gapfilling)
3,4,4-trihydroxy-2-pentanone-5-phosphate => H2O + 4-hydroxy-2,3-pentanedione-5-phosphate (rxn26448; gapfilling)
S-Adenosyl-L-methionine + 16S-rRNA-guanine1516 <=> S-Adenosyl-homocysteine + H+ + 16S-rRNA-N2methylguanine1516 (rxn26455; gapfilling)
S-Adenosyl-L-methionine + H+ + PRPn <=> L-Methionine + Methane + 5'-Deoxyadenosine + 5-phospho-alpha-D-ribosyl 1,2-cyclic phosphate (rxn26459; gapfilling)
H+ + ferric 2,3-dihydroxybenzoylserine => H2O + ferric enterobactin (rxn26460; gapfilling)
H+ + Mercaptopyruvate <=> Pyruvate + H2S (rxn26463; gapfilling)
S-Adenosyl-L-methionine + 23S-rRNA-guanine-2069 <=> S-Adenosyl-homocysteine + 23S-rRNA-N7-methylguanine-2069 (rxn26465; gapfilling)
H2O + 2-Hydroxy-dATP <=> PPi + H+ + 2-hydroxydeoxyadenosine 5'-monophosphate (rxn26469; gapfilling)
UDP + Reduced-NrdH-Proteins => H2O + dUDP + Oxidized-NrdH-Proteins (rxn26470; gapfilling)
ADP + Reduced-NrdH-Proteins => H2O + dADP + Oxidized-NrdH-Proteins (rxn26475; gapfilling)
GDP + Reduced-NrdH-Proteins => H2O + dGDP + Oxidized-NrdH-Proteins (rxn26476; gapfilling)
CoA => 3-Hydroxybutanoyl-CoA (rxn26488; gapfilling)
(S)-DNPA + Donor-H2 <=> 5-Deoxodihydrokalafungin + Acceptor (rxn26495; gapfilling)
2 Dihydrokalafungin => 2 H+ + actinorhodin intermediate (rxn26496; gapfilling)
H+ + 2-carboxyl-cerotoyl-CoA => CO2 + cerotoyl-CoA (rxn26656; gapfilling)
Phytoceramides <=> Alpha-hydroxyphytoceramides (rxn26740; gapfilling)
NADPH + O2 + H+ + 3-Hexaprenyl-4-hydroxybenzoate => H2O + NADP + 3-Hexaprenyl-4,5-dihydroxybenzoate (rxn26747; gapfilling)
O2 + trans-ABA alcohol + NAD-P-OR-NOP <=> H2O + 2-trans-ABA + NADH-P-OR-NOP (rxn26769; gapfilling)
Phosphate + GDP-L-gulose => GDP + H+ + L-Gulose 1-phosphate (rxn26774; gapfilling)
4-(3-pyridyl)-4-oxobutyramide => 3-Succinoylpyridine (rxn26781; gapfilling)
NADPH + O2 + H+ + 24,25-Dihydrolanosterol => H2O + NADP + 4,4-dimethyl-14alpha-hydroxymethyl-5alpha-cholesta-8-en-3beta-ol (rxn26782; gapfilling)
gamma-Hydroxy-3-pyridinebutanoate => 2 H+ + 3-Succinoylpyridine (rxn26790; gapfilling)
H2O + 4-(3-pyridyl)-3-butenoate => gamma-Hydroxy-3-pyridinebutanoate (rxn26791; gapfilling)
2'-hydroxynicotine => 1-butanone, 4-(methylamino)-1-(3-pyridinyl)- (rxn26796; gapfilling)
4-(3-pyridyl)-4-oxo-N-methylbutyramide => 3-Succinoylpyridine (rxn26821; gapfilling)
R,R-threo-hydrobupropion => 2 H+ + Bupropion (rxn26842; gapfilling)
R,S-hydrobupropion => 2 H+ + Bupropion (rxn26843; gapfilling)
Glycine + 3-chlorobenzoate <=> H2O + m-chlorohippurate (rxn26845; gapfilling)
NADPH + O2 + H+ + Lanosterol => H2O + NADP + 4,4-dimethyl-14alpha-hydroxymethyl-5alpha-cholesta-8,24-dien-3beta-ol (rxn26892; gapfilling)
O2 + H+ + 14-Demethyllanosterol + NADH-P-OR-NOP <=> H2O + 4alpha-hydroxymethyl-4beta-methyl-5alpha-cholesta-8,24-dien-3beta-ol + NAD-P-OR-NOP (rxn26899; gapfilling)
NADPH + O2 + H+ + 14-Demethyllanosterol => H2O + NADP + 4alpha-hydroxymethyl-4beta-methyl-5alpha-cholesta-8,24-dien-3beta-ol (rxn26900; gapfilling)
H2O + inactive simvastatin => H+ + active simvastatin (rxn26968; gapfilling)
2 ATP + ERK <=> 2 ADP + Phospho-ERK (rxn26991; gapfilling)
2 ATP + MAP-kinase-MEK <=> 2 ADP + Phospho-MEK (rxn26992; gapfilling)
Phosphate + GDP-L-galactose => GDP + H+ + alpha-L-galactose-1-phosphate (rxn27009; gapfilling)
O2 + 2 H+ + Glucoerucin <=> H2O + Glucoraphanin (rxn27060; gapfilling)
4-methoxy-3-indolylmethyl glucosinolate aglycone <=> Sulfate + 4-methoxy-3-indolylmethylisothiocyanate (rxn27084; gapfilling)
H2O + S-Alkyl-L-Cysteines <=> NH3 + Pyruvate + Alkyl-Thiols (rxn27095; gapfilling)
Thioglycolate + 3-Chloro-D-alanine <=> H+ + Cl- + (L)-2-Amino-3-(carboxymethylthio)propionic acid (rxn27096; gapfilling)
H2O + N-ACETYL-O-ACETYLNEURAMINATE => Acetate + H+ + Neu5Ac (rxn27203; gapfilling)
O2 + 2 H+ + Reduced-ferredoxins + Steroids <=> H2O + 11-Beta-Hydroxysteroids1 + Oxidized-ferredoxins (rxn27214; gapfilling)
O2 + Donor-H2 + Steroids <=> H2O + 17-Alpha-Hydroxysteroids + Acceptor (rxn27215; gapfilling)
O2 + Donor-H2 + Steroids <=> H2O + 21-Hydroxysteroids + Acceptor (rxn27216; gapfilling)
O2 + Pregna-4,9(11)-diene-3,20-dione + Donor-H2 <=> H2O + 9,11alpha-Epoxypregn-4-ene-3,20-dione + Acceptor (rxn27217; gapfilling)
H2O + 3-beta-hydroxyandrost-5-en-17-one 3-sulfate => Sulfate + H+ + DHA (rxn27223; gapfilling)
2-Phenyloxirane => alpha-Tolualdehyde (rxn27225; gapfilling)
Succinate + Acceptor <=> Fumarate + Donor-H2 (rxn27226; gapfilling)
ATP + Tau-proteins <=> ADP + O-phospho-tau-proteins (rxn27273; gapfilling)
TCE + Donor-H2 <=> H+ + Cl- + cis-1,2-Dichloroethene + Acceptor (rxn27278; gapfilling)
CDPglycerol + N-Acetyl-beta-D-mannosaminyl-1,4-N-acetyl-D- glucosaminyldiphosphoundecaprenol => CMP + H+ + prenyl-P-P-GlcNAc-ManNAc-P-Gro (rxn27283; gapfilling)
O2 + 2 Sulfhydryls <=> H2O2 + R'C(R)S-S(R)CR' (rxn27313; gapfilling)
S-Adenosyl-L-methionine + Thiopurines <=> S-Adenosyl-homocysteine + H+ + Thiopurine-Methylethers (rxn27317; gapfilling)
Donor-H2 + tetrahydrothiophene 1-oxide <=> H2O + Acceptor + tetrahydrothiophene (rxn27325; gapfilling)
S-Adenosyl-L-methionine + Guanine46-in-tRNA <=> S-Adenosyl-homocysteine + tRNA-Containing-N7-Methylguanine-46 (rxn27389; gapfilling)
tRNA-uridine-38-40 <=> tRNA-pseudouridine-38-40 (rxn27390; gapfilling)
S-Adenosyl-L-methionine + tRNA-with-uridine-54 <=> S-Adenosyl-homocysteine + H+ + tRNA-containing-5Me-uridine54 (rxn27392; gapfilling)
ATP + Tropomyocins <=> ADP + Phosphotropomyocins (rxn27393; gapfilling)
H2O + D-Glucurono-6,2-lactone <=> H+ + GLUCURONATE (rxn27435; gapfilling)
ATP + L-Valine + VAL-tRNAs <=> PPi + AMP + H+ + Charged-VAL-tRNAs (rxn27438; gapfilling)
H2O + D-Xylono-1,4-lactone <=> H+ + D-xylonate (rxn27447; gapfilling)
NADPH + S-Adenosyl-L-methionine <=> NADP + S-Adenosyl-homocysteine + METHIONINE-SYNTHASE-METHYLCOBALAMIN + Methionine-synthase-cob-II-alamins (rxn27501; gapfilling)
S-Adenosyl-L-methionine + DNA-Cytosines <=> S-Adenosyl-homocysteine + DNA-5-Methyl-Cytosines (rxn27504; gapfilling)
ATP + Myosin-heavy-chains <=> ADP + Myosin heavy-chain phosphate + Myosin-heavy-chain-phosphates (rxn27528; gapfilling)
H2O + PAP => Phosphate + AMP + 4 H+ (rxn27537; gapfilling)
RNASE-II-DEGRADATION-SUBSTRATE-MRNA <=> NUC-5-PHOSPHATE (rxn27550; gapfilling)
Peptides-with-Leader-Sequence <=> Leader-Sequences (rxn27560; gapfilling)
H2O + 1-4-alpha-D-Glucan <=> Maltopentaose (rxn27704; gapfilling)
H2O + N-Substituted-Aminoacyl-tRNA <=> N-Substituted-Amino-Acids + Some-tRNA (rxn27707; gapfilling)
H2O + TAP-GLN <=> NH3 + TAP-GLU (rxn27755; gapfilling)
H2O + TAR-GLN <=> NH3 + TAR-GLU (rxn27756; gapfilling)
H2O + TRG-GLN <=> NH3 + TRG-GLU (rxn27757; gapfilling)
H2O + TSR-GLN <=> NH3 + TSR-GLU (rxn27758; gapfilling)
di-trans,poly-cis-decaprenyl diphosphate + IPP => PPi + 3 H+ + di-trans,poly-cis-undecaprenyl diphosphate (rxn27783; gapfilling)
DSBD-MONOMER + DSBGOXI-MONOMER <=> DSBDOXI-MONOMER + DSBG-MONOMER (rxn27837; gapfilling)
DSBCOX-MONOMER + DSBD-MONOMER <=> DSBC-MONOMER + DSBDOXI-MONOMER (rxn27838; gapfilling)
CoA + ENTF-MONOMER <=> Adenosine 3-5-bisphosphate + ENTF-PANT (rxn27847; gapfilling)
NADPH + O2 + Flavonoids <=> H2O + NADP + 3-Hydroxy-Flavonoids (rxn27857; gapfilling)
CO2 + Menaquinol 8 => Formate + H+ + MK-8 (rxn27862; gapfilling)
2 H+ + 1-4-alpha-D-Glucan <=> 6-alpha-D--1-4-alpha-D-Glucano--Glucan (rxn27910; gapfilling)
H2O + 7-METHYLGUANOSINE-ETCETERA-POLYNUCLEOTID <=> 7-Methylguanosine 5'-phosphate + Polynucleotide-Holder (rxn27975; gapfilling)
4 ATP + 2 Phosphorylases-b <=> 4 ADP + Phosphorylases-a (rxn28079; gapfilling)
bio-5'-AMP + BIOTINLIG-MONOMER <=> MONOMER-48 (rxn28123; gapfilling)
ADP + Phosphate + Glycine + Donor-H2 <=> H2O + ATP + NH3 + Acetate + Acceptor (rxn28124; gapfilling)
S-Adenosyl-L-methionine + General-rRNA-Substrates + rRNAs <=> S-Adenosyl-homocysteine + N6-Methyladenine-containing-rRNAs (rxn28147; gapfilling)
NAD + H+ + Reduced-Rubredoxins <=> NADH + Oxidized-Rubredoxins (rxn28150; gapfilling)
7 H+ + Nitrite + 6 Reduced-ferredoxins => 2 H2O + NH3 + 5 Oxidized-ferredoxins (rxn28197; gapfilling)
H2O + dihomo gamma-linolenoyl-CoA => CoA + H+ + 8,11,14-Icosatrienoate (rxn28222; gapfilling)
campest-5-en-3-one <=> Campest-4-en-3-one (rxn28280; gapfilling)
7,2'-dihydroxy-4'-methoxy-isoflavanol carbocation intermediate 1 => H+ + DMI (rxn28288; gapfilling)
7,2'-dihydroxy-4'-methoxy-isoflavanol-quinonemethide-intermediate-1 => H+ + DMI (rxn28291; gapfilling)
POLY-GLUCOSYLATED-GLYCOGENINS <=> 6-alpha-D--1-4-alpha-D-Glucano--Glucan (rxn28348; gapfilling)
3-HYDROXYACYL-COA <=> H2O + TRANS-D2-ENOYL-COA (rxn28355; gapfilling)
1,6,7-trihydroxy-2-methylanthraquinone => 1,6,7,8-tetrahydroxy-2-methylanthraquinone (rxn28425; gapfilling)
5-hydroxy-1,2,3,4-tetramethoxyanthraquinone => 1,7-dihydroxy-5,6,8-trimethoxyanthraquinone (rxn28431; gapfilling)
1,7-dihydroxy-6-methoxy-2-methylanthraquinone => 1,6,7-trihydroxy-2-methylanthraquinone (rxn28432; gapfilling)
1,7-dihydroxy-6,8-dimethoxy-2-methylanthraquinone => 1,7,8-trihydroxy-6-methoxy-2-methylanthraquinone (rxn28434; gapfilling)
1,7-dihydroxy-6,8-dimethoxy-2-methylanthraquinone => 1,4,7-trihydroxy-6,8-dimethoxy-2methylanthraquinone (rxn28435; gapfilling)
1,4-dihydroxy-6,7,8-trimethoxy-2-methylanthraquinone => 1,4,7-trihydroxy-6,8-dimethoxy-2methylanthraquinone (rxn28436; gapfilling)
1,4-dihydroxy-6,7,8-trimethoxy-2-methylanthraquinone => 1,4,5-trihydroxy-6,7,8-trimethoxy-2-methylanthraquinone (rxn28437; gapfilling)
1,7-dihydroxy-6,8-dimethoxy-2-methylanthraquinone <=> 2,8-dihydroxy-1,3-dimethoxyanthraquinone (rxn28441; gapfilling)
(E)-gamma-Bisabolene => (-)-curcuquinone (rxn28448; gapfilling)
(2S,5R,6R,11S)-11-hydroxy-2-(2-hydroxypropan-2-yl)-5,9-dimethyl-1-oxaspiro[5.5]undec-9-en-8-one => 2 H+ + (2S,5R)-2-(2-hydroxypropan-2-yl)-5,9-dimethyl-1-oxaspiro[5.5]undec-8-ene-7,10-dione (rxn28453; gapfilling)
(E)-gamma-Bisabolene => 2,2,6,9-tetramethyl-3,6-dihydro-2H-1-benzoxocine-3,8-diol (rxn28454; gapfilling)
8-hydroxyfuranocoumarin <=> 5,8-dihydroxypsoralen (rxn28478; gapfilling)
8-methoxyfuranocoumarin => 5-Hydroxyxanthotoxin (rxn28480; gapfilling)
PPi + AMP + IBA-CoA => ATP + CoA + 4 H+ + Indolebutyric acid (rxn28496; gapfilling)
E2P-MONOMER + LIPOYL-ACP <=> ACP + ACEF-LIPOATE (rxn28545; gapfilling)
NAD + Dihydrolipoate <=> NADH + H+ + (R)-Lipoic acid (rxn28546; gapfilling)
E2O-MONOMER + LIPOYL-ACP <=> ACP + SUCB-LIPOATE (rxn28555; gapfilling)
Glycine + EG11149-MONOMER <=> MONOMER0-941 (rxn28563; gapfilling)
H2O + UDP-N-acetylmuramoyl-L-Ala-D-gamma-Glu-6-carboxy-L-Lys-D-Ala <=> L-Alanine + UDP-N-acetylmuramoyl-L-alanyl-D-gamma-glutamyl-meso-2-6-diaminopimelate (rxn28612; gapfilling)
S-Adenosyl-L-methionine + PD04032 <=> MONOMER0-157 (rxn28628; gapfilling)
Na+ + PD00474 <=> MONOMER0-46 (rxn28629; gapfilling)
Dihydro-3-coumaric acid + G6201-MONOMER <=> MONOMER0-1441 (rxn28631; gapfilling)
ATP + PD03831 <=> MONOMER0-160 (rxn28639; gapfilling)
PC00003 + alpha-L-arabinopyranose <=> CPLX-172 (rxn28641; gapfilling)
O-Acetyl-L-serine + PC00040 <=> CPLX0-2781 (rxn28644; gapfilling)
MALK-MONOMER + PD00237 <=> MONOMER0-1761 (rxn28645; gapfilling)
Ni2+ + EG11519-MONOMER <=> MONOMER0-1781 (rxn28647; gapfilling)
MONOMER0-1641 + TORR-CPLX <=> CPLX0-2821 (rxn28651; gapfilling)
Phosphate + EG12121-MONOMER <=> RSSB-P (rxn28653; gapfilling)
Phenylpropanoate + G7331-MONOMER <=> MONOMER0-2081 (rxn28654; gapfilling)
L-Ascorbate 6-phosphate + G7854-MONOMER <=> MONOMER0-2162 (rxn28656; gapfilling)
Formate + PD02936 <=> MONOMER0-183 (rxn28657; gapfilling)
D-Allose + G7821-MONOMER <=> MONOMER0-2482 (rxn28664; gapfilling)
H2O + 1-4-alpha-D-Glucan <=> Maltohexaose (rxn28669; gapfilling)
ATP + EG10443-MONOMER <=> ADP + HIPA-P (rxn28672; gapfilling)
ALLO-THR => Glycine + Acetaldehyde (rxn28676; gapfilling)
Ni2+ + G7137-MONOMER <=> CPLX0-7618 (rxn28688; gapfilling)
Co2+ + G7137-MONOMER <=> CPLX0-7619 (rxn28689; gapfilling)
L-Fuculose1-phosphate + PD00444 <=> CPLX0-7650 (rxn28702; gapfilling)
Phosphate + CPLX0-2861 <=> CPLX0-7657 (rxn28703; gapfilling)
Zn2+ + EG11969-MONOMER <=> CPLX0-7677 (rxn28707; gapfilling)
Zn2+ + CPLX0-7679 <=> CPLX0-7680 (rxn28708; gapfilling)
Mn2+ + G6420-MONOMER <=> CPLX0-7701 (rxn28713; gapfilling)
Antimonite + EG12235-MONOMER <=> CPLX0-7739 (rxn28723; gapfilling)
2,4-Dinitrophenol + EG10603-MONOMER <=> CPLX0-7742 (rxn28724; gapfilling)
CCCP + EG10603-MONOMER <=> CPLX0-7743 (rxn28725; gapfilling)
4-5-dihydroxy-2-3-pentanedione + G6799-MONOMER <=> CPLX0-7749 (rxn28727; gapfilling)
CPLX0-7800 <=> YgjD degradation products (rxn28732; gapfilling)
MONOMER0-4170 <=> CHEY-MONOMER (rxn28745; gapfilling)
ethidium + EG12116-MONOMER <=> CPLX0-8055 (rxn28750; gapfilling)
EII + PD01896 <=> CPLX0-8059 (rxn28754; gapfilling)
Glycine + PD00339 <=> CPLX0-8060 (rxn28755; gapfilling)
Zn2+ + EG11320-MONOMER <=> CPLX0-8061 (rxn28756; gapfilling)
PD02233 + RCSB-MONOMER <=> PC00084 (rxn28765; gapfilling)
Ni2+ + G7594-MONOMER <=> CPLX0-8069 (rxn28781; gapfilling)
hypochlorite + CPLX0-7970 <=> CPLX0-8075 (rxn28791; gapfilling)
Molybdate + CPLX0-2541 <=> CPLX0-6 (rxn28792; gapfilling)
S-Adenosyl-L-methionine + 4',5,6,7-tetrahydroxyisoflavone => S-Adenosyl-homocysteine + H+ + 7-methoxy, 4',5,6,7-tetrahydroxyisoflavone (rxn28815; gapfilling)
S-Adenosyl-L-methionine + 4',5,6,7-tetrahydroxyisoflavone => S-Adenosyl-homocysteine + H+ + 6-methoxy, 4',5,6,7-tetrahydroxyisoflavone (rxn28817; gapfilling)
NADPH + O2 + H+ + 6-hydroxyflavone => H2O + NADP + 4',2,6,7-tetrahydroxyisoflavone (rxn28820; gapfilling)
14-Demethyllanosterol <=> 4-methylzymosterol (rxn28839; gapfilling)
ent-cassa-12,15-diene <=> ent-cassa-12,15-diene-3alpha-ol (rxn28863; gapfilling)
1-butanone, 4-(methylamino)-1-(3-pyridinyl)- <=> 3-succinoylpyridine (rxn28878; gapfilling)
NADH + H+ + Presqualene diphosphate => NAD + PPi + Supraene (rxn28880; gapfilling)
H2O + NAD-P-OR-NOP + l-delta1-pyrroline_5-carboxylate <=> L-Glutamate + H+ + NADH-P-OR-NOP (rxn28900; gapfilling)
S-Adenosyl-homocysteine + H+ + 2-methoxy-6-(all-trans-nonaprenyl)phenol => S-Adenosyl-L-methionine + 2-nonaprenyl-6-hydroxyphenol (rxn28906; gapfilling)
GSH <=> Cys-Gly + 5-Oxoproline (rxn28948; gapfilling)
H2O + Lysophosphatidates <=> Phosphate + Monoacylglycerols (rxn28963; gapfilling)
8-methoxypsoralen <=> 5-hydroxy-8-methoxypsoralen (rxn28964; gapfilling)
ATP + THIS-MONOMER <=> PPi + THIS-COAMP-MONOMER (rxn29007; gapfilling)
O2 + 4 Sulfhydryls <=> 2 H2O + 2 R'C(R)S-S(R)CR' (rxn29009; gapfilling)
TRANS-D2-DECENOYL-ACP <=> CIS-DELTA3-DECENOYL-ACP (rxn29017; gapfilling)
ATP <=> PPi + tRNAs-with-CCA (rxn29928; gapfilling)
URIDYLYL-PII <=> UMP + [Protein-PII] (rxn29944; gapfilling)
H2O + O2 + Tyramine => NH3 + H2O2 + 4-Hydroxyphenylacetaldehyde (rxn29967; gapfilling)
ADP-D-glycero-D-manno-heptose => ADP-L-glycero-D-manno-heptose (rxn29988; gapfilling)
H2O + ATP + H+ => NH3 + ITP (rxn29995; gapfilling)
H2O + H+ + Deoxyadenosine => NH3 + Deoxyinosine (rxn30004; gapfilling)
H2O + H+ + 2,3-Diaminopropionate => 2 NH3 + Pyruvate (rxn30005; gapfilling)
H2O + D-Glycero-D-manno-heptose 1,7-bisphosphate => Phosphate + 2 H+ + D-glycero-alpha-D-manno-Heptose 1-phosphate (rxn30028; gapfilling)
H2O + 4 Porphobilinogen => 4 NH3 + Hydroxymethylbilane (rxn30032; gapfilling)
Pyruvate + 2,3-Dihydro-2,3-dihydroxybenzoate => H2O + Isochorismate (rxn30034; gapfilling)
ATP + NH3 + Deamido-NAD => NAD + PPi + AMP + H+ (rxn30039; gapfilling)
ADP + D-Tagatose 1,6-biphosphate => ATP + H+ + D-Tagatose 6-phosphate (rxn30050; gapfilling)
Phosphate + 4-(1-D-Ribitylamino)-5-aminouracil => H2O + 5-Amino-6--5-phosphoribitylaminouracil (rxn30054; gapfilling)
2 H2O + 2 H+ + N2-Succinyl-L-arginine => CO2 + 2 NH3 + N2-Succinyl-L-ornithine (rxn30059; gapfilling)
H+ + UMP + 2,3-Bis(3-hydroxytetradecanoyl)-beta-D-glucosaminyl 1-phosphate => H2O + UDP-2,3-bis(3-hydroxytetradecanoyl)glucosamine (rxn30070; gapfilling)
H2O => Glycerol-3-phosphate + Choline (rxn30131; gapfilling)
H2O + Phosphatidylinositol-4,5-bisphosphate <=> Ins(1,4,5)P3 + 12dgr_BS (rxn30185; gapfilling)
NADPH + O2 + H+ <=> H2O + NADP + Ceramide II (rxn30195; gapfilling)
H2O + CMP => Cytidine + alpha-D-Ribose 5-phosphate (rxn30205; gapfilling)
H2O + L-ala-L-asp => L-Alanine + L-Aspartate (rxn30237; gapfilling)
H2O + L-ala-gly => Glycine + L-Alanine (rxn30238; gapfilling)
H2O + L-ala-L-his => L-Alanine + L-Histidine (rxn30239; gapfilling)
H2O + L-ala-L-leu => L-Alanine + L-Leucine (rxn30240; gapfilling)
H2O + L-ala-L-gln => L-Alanine + L-Glutamine (rxn30241; gapfilling)
H2O + L-ala-L-thr => L-Alanine + L-Threonine (rxn30242; gapfilling)
H2O + gly-L-gly => L-Glutamate + Glycine (rxn30243; gapfilling)
H2O + gly-L-met => Glycine + L-Methionine (rxn30244; gapfilling)
H2O + gly-L-asn => Glycine + L-Asparagine (rxn30245; gapfilling)
H2O + gly-L-gln => Glycine + L-Glutamine (rxn30246; gapfilling)
H2O + L-met-L-ala => L-Alanine + L-Methionine (rxn30247; gapfilling)
(nothing) => 5'-deoxyribose (rxn30283; gapfilling)
(nothing) => Aminoacetaldehyde (rxn30284; gapfilling)
4-hydroxy-5-methyl-3-2H-furanone <=> (nothing) (rxn30285; gapfilling)
(nothing) => Oxamate (rxn30286; gapfilling)
H2O + Acetamide => NH3 + Acetate (rxn30303; gapfilling)
ATP + NH3 + Undecaprenyl-diphospho-N-acetylmuramoyl-(N-acetylglucosamine)-L-alanyl-gamma-D-glutamyl-L-lysyl-D-alanyl-D-alanine => ADP + Phosphate + H+ + Undecaprenyl-diphospho-N-acetylmuramoyl-(N-acetylglucosamine)-L-alanyl-D-isoglutaminyl-L-lysyl-D-alanyl-D-alanine (rxn30313; gapfilling)
H2O + NAD + Glycine <=> NADH + NH3 + Glyoxalate + H+ (rxn30314; gapfilling)
(R)-2-Methyl-3-oxopropanoyl-CoA => H+ + Succinyl-CoA (rxn30316; gapfilling)
H2O + O-Succinyl-L-homoserine => NH3 + Succinate + H+ + 2-Oxobutyrate (rxn30320; gapfilling)
H2O + H+ + 2-Phenylacetamide <=> NH3 + PACT (rxn30348; gapfilling)
H2O + Indole-3-acetamide => NH3 + Indoleacetate (rxn30349; gapfilling)
H2O + AMP + H+ => NH3 + IMP (rxn30350; gapfilling)
ala-L-glu-L <=> ala-L-glu-D (rxn30454; gapfilling)
NADH + H+ + CDP-4-dehydro-3,6-dideoxy-D-glucose <=> NAD + CDP-abequose (rxn30463; gapfilling)
H2O + chitobiose-6-phosphate => N-Acetyl-D-glucosamine + N-Acetyl-D-glucosamine 6-phosphate (rxn30466; gapfilling)
O2 + 4 H+ + 4 Copper +1 <=> 2 H2O + 4 Cu2+ (rxn30472; gapfilling)
H2O + L-Ala-?-D-Glu-diaminopimelate => meso-2,6-Diaminopimelate + ala-L-glu-D (rxn30494; gapfilling)
H2O + ACP <=> 2 H+ + Phosphopantetheine + apoprotein [acyl carrier protein] (rxn30542; gapfilling)
ATP + Undecaprenol => ADP + H+ + di-trans,poly-cis-Undecaprenyl phosphate (rxn30545; gapfilling)
H2O + NAD + L-Valine <=> NADH + NH3 + H+ + 3-Methyl-2-oxobutanoate (rxn30554; gapfilling)
NAD + BETA-HYDROXY-4BETA-METHYL-5ALPHA-CHOLEST => NADH + CO2 + 4alpha-Methyl-5alpha-cholest-7-en-3-one (rxn30555; gapfilling)
NADP + BETA-HYDROXY-4BETA-METHYL-5ALPHA-CHOLEST => NADPH + CO2 + 4alpha-Methyl-5alpha-cholest-7-en-3-one (rxn30556; gapfilling)
NADPH + O2 + N,N-Dimethylaniline <=> NADP + N,N-Dimethylaniline N-oxide (rxn30560; gapfilling)
NAD + Saccharopine => NADH + 2-Oxoglutarate + L-Lysine (rxn30566; gapfilling)
NADP + Saccharopine => NADPH + 2-Oxoglutarate + L-Lysine (rxn30567; gapfilling)
NAD + Saccharopine => NADH + L-Glutamate + Allysine (rxn30568; gapfilling)
H2O + O2 + Prenyl-L-cysteine => H2O2 + L-Cysteine + 3-Methylbut-2-enal (rxn30569; gapfilling)
H2O + D-Fructose 2,6-bisphosphate => Phosphate + beta-D-Fructose 6-phosphate (rxn30582; gapfilling)
H2O + 1-Aminocyclopropane-1-carboxylate => NH3 + 2-Oxobutyrate (rxn30589; gapfilling)
NADPH + H+ + ALCTT <=> NADP + DIOH-ISOVALERATE (rxn30594; gapfilling)
H2O + H+ + Deoxyadenosine => NH3 + Deoxyinosine (rxn30597; gapfilling)
H2O + S-Adenosyl-homocysteine => Homocysteine + Adenosine (rxn30600; gapfilling)
H2O + AMP + H+ => NH3 + IMP (rxn30610; gapfilling)
H2O + AMP => Phosphate + Adenosine (rxn30611; gapfilling)
ATP => 2 Phosphate + AMP (rxn30614; gapfilling)
CO2 => H2CO3 (rxn30625; gapfilling)
H2O + dTDP-4-oxo-6-deoxy-D-glucose => dTDPglucose (rxn30661; gapfilling)
H2O + Formamide => NH3 + Formate (rxn30669; gapfilling)
Fumarylacetoacetate => Fumarate + Acetoacetate (rxn30672; gapfilling)
H2O + 2-Phosphoglycolate => Phosphate + Glycolate (rxn30689; gapfilling)
NAD + L-Histidinal => NADH + L-Histidine (rxn30696; gapfilling)
H2O + H+ + L-histidinol-phosphate => Phosphate + L-Histidinol (rxn30698; gapfilling)
Phosphoribosyl-ATP => PPi + Phosphoribosyl-AMP (rxn30699; gapfilling)
H2O + imidazole acetol-phosphate => D-erythro-imidazol-glycerol-phosphate (rxn30708; gapfilling)
UDP-2,3-bis(3-hydroxytetradecanoyl)glucosamine => UMP + Lipid X (rxn30726; gapfilling)
H2O + 5-10-Methenyltetrahydrofolate => H+ + 10-Formyltetrahydrofolate (rxn30730; gapfilling)
H2O + NADP => NAD + Phosphate (rxn30737; gapfilling)
H2O + 4 Porphobilinogen => 4 NH3 + Hydroxymethylbilane (rxn30743; gapfilling)
Porphobilinogen => 2 5-Aminolevulinate (rxn30749; gapfilling)
H2O + Vinyl cyanide => Acrylamide (rxn30759; gapfilling)
H2O + Acrylamide => NH3 + Acrylate (rxn30760; gapfilling)
H2O + 3-cyanopyridine => E-pyridine-3-aldoxime (rxn30761; gapfilling)
H2O + 5-Amino-6--5-phosphoribitylaminouracil => Phosphate + 4--1-D-Ribitylamino-5-aminouracil (rxn30766; gapfilling)
NAD + Ferulaldehyde => NADH + Ferulate (rxn30781; gapfilling)
NADP + Ferulaldehyde => NADPH + Ferulate (rxn30782; gapfilling)
H2O + O2 + Tryptamine => NH3 + H2O2 + Indoleacetaldehyde (rxn30785; gapfilling)
NADPH + O2 + Tryptamine => H2O + NADP + N-Hydroxyl-tryptamine (rxn30789; gapfilling)
2 NADPH + delta8,14 -Sterol => 2 NADP + 4alpha-Methylfecosterol (rxn30821; gapfilling)
NADPH + O2 + 5alpha-Campestan-3-one => NADP + 22alpha-Hydroxy-5alpha-campestan-3-one (rxn30824; gapfilling)
Isopentenyl-ATP => Phosphate + Isopentenyl-ADP (rxn30831; gapfilling)
NADPH + O2 + Mg-Protoporphyrin IX 13-monomethyl ester => NADP + 13(1)-Hydroxy-Mg-protoporphyrin IX 13-monomethyl ester (rxn30853; gapfilling)
5-10-Methenyltetrahydrofolate => 5-Formyltetrahydrofolate (rxn30866; gapfilling)
H2O + O2 + Spermine => H2O2 + 1,3-Propanediamine + 1-(3-aminopropyl)-4-aminobutanal (rxn30872; gapfilling)
H2O + Inositol 1,2,3,5,6-pentakisphosphate => Phosphate + 1D-myo-inositol (1,2,5,6) tetrakisphosphate (rxn30887; gapfilling)
H2O + Inositol 1,2,3,5,6-pentakisphosphate => Phosphate + 1D-myo-inositol (1,2,3,6) tetrakisphosphate (rxn30892; gapfilling)
H2O + Inositol 1,2,3,5,6-pentakisphosphate => Phosphate + 1D-myo-inositol (1,2,3,4) tetrakisphosphate (rxn30899; gapfilling)
NADPH + O2 + Kaurenal => H2O + NADP + Kaurenic acid (rxn30904; gapfilling)
H2O + NADPH => NADH + Phosphate (rxn30922; gapfilling)
O2 + 6-Deoxocathasterone => 6-Deoxoteasterone (rxn30926; gapfilling)
NADPH + O2 + cholestanol => NADP + (22alpha)-hydroxy-cholestanol (rxn30934; gapfilling)
O2 + 1-Naphthaldehyde => H2O2 + 1-Naphthoic acid (rxn30944; gapfilling)
S-Adenosyl-L-methionine + CPD-520 => S-Adenosyl-homocysteine + Isorhamnetin (rxn30948; gapfilling)
2 3-(2-propenoic acid)-o-benzoquinone => O2 + 2 (2Z)-3-(3,4-dihydroxyphenyl)prop-2-enoic acid (rxn30952; gapfilling)
H2O + 3-(2-propenoic acid)-o-benzoquinone => 3-(2-propenoic acid)-4,6-hydroxy cyclohexa-2,5-dienone (rxn30953; gapfilling)
CPD-842 + Reduced-cofactors <=> Cl- + trichloromethyl radical + Cofactors (rxn30961; gapfilling)
H2O + HYXN => 3 H+ + 6,8-dihydroxypurine (rxn30968; gapfilling)
6,8-dihydroxypurine => Urate (rxn30969; gapfilling)
H2O + 8-hydroxypurine => 2 H+ + 6,8-dihydroxypurine (rxn30971; gapfilling)
H2O + 2(alpha-D-Mannosyl-6-phosphate)-D-glycerate => Glycerate + D-mannose-6-phosphate (rxn30985; gapfilling)
NADPH + CPD1A0-6100 => NADP + H+ + CPD1A0-6102 (rxn30996; gapfilling)
H2O + 12,13(S)-EOT => 13(S)-HPOT (rxn31004; gapfilling)
NADPH + O2 + Lanosterol => NADP + 4,4-dimethyl-14alpha-hydroxymethyl-5alpha-cholesta-8,24-dien-3beta-ol (rxn31031; gapfilling)
NADH + O2 + 14-Demethyllanosterol => NAD + 4alpha-hydroxymethyl-4beta-methyl-5alpha-cholesta-8,24-dien-3beta-ol (rxn31034; gapfilling)
NADPH + O2 + 14-Demethyllanosterol => NADP + 4alpha-hydroxymethyl-4beta-methyl-5alpha-cholesta-8,24-dien-3beta-ol (rxn31035; gapfilling)
GDP-L-galactose => GMP + L-Galactose 1-phosphate (rxn31052; gapfilling)
H2O + GSH => L-Glutamate + Cys-Gly (rxn31054; gapfilling)
NAD + N-Succinyl-L-glutamate 5-semialdehyde => NADH + N-Succinyl-L-glutamate (rxn31080; gapfilling)
H2O + O-Phospho-L-homoserine => Phosphate + L-Threonine (rxn31088; gapfilling)
H2O + UDP-4-oxo-6-deoxy-D-glucose => UDP-glucose (rxn31097; gapfilling)
H2O + UDP-3-O-(beta-hydroxymyristoyl)-N-acetylglucosamine => Acetate + UDP-3-O-(beta-hydroxymyristoyl)-D-glucosamine (rxn31098; gapfilling)
2 NAD + UDP-glucose => 2 NADH + UDPglucuronate (rxn31099; gapfilling)
H2O + CPD-598 => NH3 + Ureidoglycolate (rxn31105; gapfilling)
L-Alanyl-tRNA <=> tRNA(Ala) + L-Alanine_biomass (rxn31114; gapfilling)
Asp-tRNA(Asn) <=> tRNA(Asn) + L-Aspartate_biomass (rxn31115; gapfilling)
Glycyl-tRNA(Gly) <=> tRNA(Gly) + Glycine_biomass (rxn31116; gapfilling)
L-Seryl-tRNA(Ser) <=> tRNA(Ser) + L-Serine_biomass (rxn31117; gapfilling)
L-Threonyl-tRNA(Thr) <=> tRNA(Thr) + L-Threonine_biomass (rxn31118; gapfilling)
L-Methionyl-tRNA <=> tRNA(Met) + L-Methionine_biomass (rxn31119; gapfilling)
L-Cysteinyl-tRNA(Cys) <=> tRNA(Cys) + L-Cysteine_biomass (rxn31120; gapfilling)
L-Valyl-tRNA(Val) <=> tRNA(Val) + L-Valine_biomass (rxn31121; gapfilling)
L-Leucyl-tRNA <=> tRNA(Leu) + L-Leucine_biomass (rxn31122; gapfilling)
L-Isoleucyl-tRNA(Ile) <=> tRNA(Ile) + L-Isoleucine_biomass (rxn31123; gapfilling)
L-Arginyl-tRNA <=> tRNA(Arg) + L-Arginine_biomass (rxn31125; gapfilling)
L-Prolyl-tRNA(Pro) <=> tRNA(Pro) + L-Proline_biomass (rxn31126; gapfilling)
L-Lysyl-tRNA <=> tRNA(Lys) + L-Lysine_biomass (rxn31127; gapfilling)
L-Histidyl-tRNA(His) <=> tRNA(His) + L-Histidine_biomass (rxn31128; gapfilling)
L-Phenylalanyl-tRNA(Phe) <=> tRNA(Phe) + L-Phenylalanine_biomass (rxn31129; gapfilling)
L-Tyrosyl-tRNA(Tyr) <=> tRNA(Tyr) + L-Tyrosine_biomass (rxn31130; gapfilling)
L-Tryptophanyl-tRNA(Trp) <=> tRNA(Trp) + L-Tryptophan_biomass (rxn31131; gapfilling)
Asn-tRNA(Asn) <=> tRNA(Asn) + L-Asparagine_biomass (rxn31132; gapfilling)
Sinapyl alcohol_biomass => Sinapyl alcohol (rxn31135; gapfilling)
PPi + ATP_biomass => ATP (rxn31142; gapfilling)
Folate_biomass => Folate (rxn31146; gapfilling)
CoA_biomass => CoA (rxn31153; gapfilling)
H2O => 4-(4-Deoxy-beta-D-gluc-4-enuronosyl)-D-galacturonate (rxn31233; gapfilling)
H2O => 4-(4-Deoxy-alpha-D-gluc-4-enuronosyl)-D-galacturonate (rxn31234; gapfilling)
H+ + THF-L-glutamate <=> Tetrahydrofolate + Poly-gamma-D-glutamate (rxn31251; gapfilling)
Neurosporene + H2 => zeta-Carotene (rxn31262; gapfilling)
H2O + G00009 => D-Glucose + G00171 (rxn31289; gapfilling)
H2O + 2.4 ATP + NAD => NADH + 0.5 O2 + 2.4 ADP + 2.4 Phosphate + H+ (rxn31330; gapfilling)
H2O + G13032 => Galactose + G06780 (rxn31348; gapfilling)
H2O + G13038 => N-Acetyl-D-glucosamine + G13039 (rxn31351; gapfilling)
H2O + Melibiose => D-Glucose + Galactose (rxn31367; gapfilling)
UDP-glucose + Cyanidin <=> UDP + Cyanidin 3-O-glucoside (rxn31375; gapfilling)
H2O + NAD + UDP-glucose => NADH + 4 H+ + UDPglucuronate (rxn31394; gapfilling)
2 NADP + 9 CoA + 2 Mevalonic acid => 2 NADPH + 27 H+ + 9 HMG-CoA (rxn31425; gapfilling)
9 ATP + 2 Mevalonic acid => 9 ADP + 11 H+ + 9 5-phosphomevalonate (rxn31430; gapfilling)
3 Tetrahydrofolate + Poly-L-glutamate => 2 H+ + 3 THF-L-glutamate (rxn31447; gapfilling)
5-Amino-4-imidazole carboxylate <=> CO + Aminoimidazole (rxn31449; gapfilling)
Biocytin + Peptide => 3 H2O + Holo-[carboxylase] (rxn31455; gapfilling)
7 H+ + 6 5-Hydroxyindoleacetate <=> 5 5-Hydroxyindoleacetylglycine (rxn31457; gapfilling)
O2 + 2 H+ + Fluorene => H2O + 9-Fluorenol (rxn31474; gapfilling)
2 NADPH + 3 O2 + 2 Lanosterol => 2 H2O + 2 NADP + 2 Formate + 4 H+ + 2 4,4-Dimethyl-5alpha-cholesta-8,14,24-trien-3beta-ol (rxn31477; gapfilling)
H2O + Globotriaosylceramide <=> alpha-D-Galactose + LacCer (rxn31483; gapfilling)
H2O + (Glc)3(GlcNAc)2(Man)9(Asn)1 <=> alpha-D-Glucose + (Glc)2(GlcNAc)2(Man)9(Asn)1 (rxn31490; gapfilling)
H2O + O2 + Prenyl-L-cysteine => H2O2 + L-Cysteine + 3-Methylbut-2-enal (rxn31518; gapfilling)
3 O2 + 2 1,2-dihydroxy-3-keto-5-methylthiopentene <=> 4 Formate + 2 H+ + 3 CO + 2 3-Methylthiopropionate (rxn31519; gapfilling)
2 NADPH + 3 O2 + 2 14-Demethyllanosterol => 2 H2O + 2 NADP + 4 H+ + 2 4alpha-Methylzymosterol-4-carboxylate (rxn31522; gapfilling)
O2 + 2 H+ + Anthracene => Anthracene-9,10-dihydrodiol (rxn31524; gapfilling)
NADPH + O2 + 4 H+ + Bromoxynil <=> H2O + NADP + HCN + 2,6-Dibromohydroquinone (rxn31530; gapfilling)
25 H+ + 14 1,4-Dihydroxy-6-naphthoate => 12 Cyclic de-hypoxanthine futalosine (rxn31546; gapfilling)
H2O + (GlcNAc)1(Man)2 <=> D-Mannose + (GlcNAc)1(Man)1 (rxn31549; gapfilling)
Glycerol + Oleate => 3 H2O + Glycerol trioleate (rxn31590; gapfilling)
L-Seryl-tRNA(Ser) <=> tRNA(Ser) + C00065_biomass (rxn31609; gapfilling)
L-Threonyl-tRNA(Thr) <=> tRNA(Thr) + C00188_biomass (rxn31610; gapfilling)
L-Methionyl-tRNA <=> tRNA(Met) + C00073_biomass (rxn31611; gapfilling)
L-Cysteinyl-tRNA(Cys) <=> tRNA(Cys) + C00097_biomass (rxn31612; gapfilling)
L-Valyl-tRNA(Val) <=> tRNA(Val) + C00183_biomass (rxn31613; gapfilling)
L-Leucyl-tRNA <=> tRNA(Leu) + C00123_biomass (rxn31614; gapfilling)
L-Isoleucyl-tRNA(Ile) <=> tRNA(Ile) + C00407_biomass (rxn31615; gapfilling)
L-Arginyl-tRNA <=> tRNA(Arg) + C00062_biomass (rxn31617; gapfilling)
L-Prolyl-tRNA(Pro) <=> tRNA(Pro) + C00148_biomass (rxn31618; gapfilling)
L-Lysyl-tRNA <=> tRNA(Lys) + C00047_biomass (rxn31620; gapfilling)
L-Histidyl-tRNA(His) <=> tRNA(His) + C00135_biomass (rxn31621; gapfilling)
L-Phenylalanyl-tRNA(Phe) <=> tRNA(Phe) + C00079_biomass (rxn31622; gapfilling)
L-Tyrosyl-tRNA(Tyr) <=> tRNA(Tyr) + C00082_biomass (rxn31623; gapfilling)
L-Tryptophanyl-tRNA(Trp) <=> tRNA(Trp) + C00078_biomass (rxn31624; gapfilling)
Asn-tRNA(Asn) <=> tRNA(Asn) + C00152_biomass (rxn31625; gapfilling)
C02325_biomass => Sinapyl alcohol (rxn31628; gapfilling)
PPi + C00002_biomass => ATP (rxn31636; gapfilling)
Glu-tRNA(Gln) <=> tRNA(Gln) + C00025_biomass (rxn31642; gapfilling)
L-Alanyl-tRNA <=> tRNA(Ala) + C00041_biomass (rxn31643; gapfilling)
Asp-tRNA(Asn) <=> tRNA(Asn) + C00049_biomass (rxn31644; gapfilling)
Glycyl-tRNA(Gly) <=> tRNA(Gly) + C00037_biomass (rxn31645; gapfilling)
NAD + Dihydrolipoamide => NADH + ADP + Lipoamide (rxn31657; gapfilling)
NADP + OPC-8:0 => NADPH + ADP + 12-OPDA (rxn31673; gapfilling)
GSH + RX <=> R-S-Glutathione + C01318 (rxn31674; gapfilling)
H2O + N-Substituted aminoacyl-tRNA => ADP + tRNA + N-Substituted amino acid (rxn31678; gapfilling)
Tetrahydrofolate + C05930 => THF-L-glutamate (rxn31679; gapfilling)
NAD + 3alpha,7alpha,24-Trihydroxy-5beta-cholestanoyl-CoA => NADH + ADP + 3alpha,7alpha-Dihydroxy-5beta-24-oxocholestanoyl-CoA (rxn31684; gapfilling)
H2O + R-S-Cysteinylglycine => Glycine + R-S-Alanine (rxn31689; gapfilling)
H2O + NADP + 2-Hexaprenyl-3-methyl-5-hydroxy-6-methoxy-1,4-benzoquinone => NADPH + O2 + ADP + 2-Hexaprenyl-3-methyl-6-methoxy-1,4-benzoquinone (rxn31690; gapfilling)
CO2 + 2-Octaprenylphenol => ADP + 3-Octaprenyl-4-hydroxybenzoate (rxn31691; gapfilling)
NAD + 2,5-Dichloro-2,5-cyclohexadiene-1,4-diol => NADH + ADP + 2,5-Dichlorohydroquinone (rxn31698; gapfilling)
NAD + CoA + Ethylene oxide => NADH + ADP + Acetyl-CoA (rxn31700; gapfilling)
NAD + 3,6-Dichloro-cis-1,2-dihydroxycyclohexa-3,5-diene => NADH + ADP + 3,6-Dichlorocatechol (rxn31701; gapfilling)
ATP + CoA + Benzoyl acetate => ADP + PPi + AMP + Benzoyl acetyl-CoA (rxn31703; gapfilling)
H2O + NAD + 2-Hydroxyphenylacetate => NADH + O2 + ADP + Phenylacetic acid (rxn31704; gapfilling)
H2O + cis-2-Chlorodienelactone => ADP + 2-Chloromaleylacetate (rxn31706; gapfilling)
PPi + 4--cytidine5-diphospho-2-C-methyl-D-erythritol => ADP + CTP + 2-C-methyl-D-erythritol4-phosphate (rxn31708; gapfilling)
NADP + 14-Demethyllanosterol => NADPH + ADP + 4,4-Dimethyl-5alpha-cholesta-8,14,24-trien-3beta-ol (rxn31709; gapfilling)
H2O + NAD + 1-Naphthalenemethanol => NADH + O2 + ADP + 1-Methylnaphthalene (rxn31718; gapfilling)
H2O + NAD + (2-Naphthyl)methanol => NADH + O2 + ADP + 2-Methylnaphthalene (rxn31719; gapfilling)
ATP + CoA + Adipate => ADP + PPi + AMP + Adipyl-CoA (rxn31721; gapfilling)
NADP + S-(Hydroxymethyl)glutathione => NADPH + ADP + S-Formylglutathione (rxn31723; gapfilling)
6-Fluorocyclohexadiene-cis,cis-1,2-diol-1-carboxylate <=> ADP + 3-Fluorocatechol (rxn31728; gapfilling)
C00504_biomass => Folate (rxn31737; gapfilling)
C00010_biomass => CoA (rxn31744; gapfilling)
H2O + Coumestrol => 2 H+ + 3-(2,4-dihydroxyphenyl)-4,7-dihydroxycoumarin (rxn31871; gapfilling)
O2 + Hexadecanol => H2O2 + Hexadecanal (rxn31905; gapfilling)
H2O + Manninotriose => beta D-Galactose + Melibiose (rxn32051; gapfilling)
NADPH + O2 + Lanosterol => NADP + Formate + 4 H+ + 4,4-Dimethyl-5alpha-cholesta-8,14,24-trien-3beta-ol (rxn32090; gapfilling)
2-methyl-6-phytyl-1,4-benzoquinone => delta-Tocopherol (rxn32158; gapfilling)
H2O + p-Coumaraldehyde <=> 2 H+ + Caffeyl aldehyde (rxn32188; gapfilling)
ADP + 4-amino-5-hydroxymethyl-2-methylpyrimidine-pyrophosphate => ATP + hydroxymethylpyrimidine phosphate (rxn32320; gapfilling)
H2O + Paraxanthine => 2 H+ + 1,7-Dimethyluric acid (rxn32335; gapfilling)
NADP + H+ + Reduced flavodoxin <=> NADPH + Oxidized flavodoxin (rxn32427; gapfilling)